Organism: Homo sapiens
Source: CollecTRI2
Regulator class: other regulator or complex
Content: signed links from curated resources and from text mining of abstracts (ExTRI2); counts in brackets are statements of an increase or a decrease

Targets with no sign in the literature, given a positive sign by the database's default rules (1):
- CDKN1A (cyclin dependent kinase inhibitor 1A): TRRUST; PMID 17996705

Regulator: TAF5 (TATA-box binding protein associated factor 5)
